L-histidine biosynthesis in Pseudomonas entomophila (strain DSM 28517 / CCUG 61470 / CECT 7985 / L48)

Class: Amino-acid biosynthesis

Sub-pathway: L-histidine from 5-phospho-alpha-D-ribose 1-diphosphate
Step 1 of 9: ATP phosphoribosyltransferase, gene hisG (PSEEN1106), UniProt Q1IE99, EC 2.4.2.17
  1-(5-phospho-beta-D-ribosyl)-ATP + diphosphate = 5-phospho-alpha-D-ribose 1-diphosphate + ATP [RHEA:18473]
  Location: Cytoplasm
  Function: Catalyzes the condensation of ATP and 5-phosphoribose 1-diphosphate to form N'-(5'-phosphoribosyl)-ATP (PR-ATP). Has a crucial role in the pathway because the rate of histidine biosynthesis seems to be controlled primarily by regulation of HisG enzymatic activity.
  Evidence for the pathway: by sequence model
Step 1 of 9: ATP phosphoribosyltransferase regulatory subunit, gene hisZ (PSEEN4939), UniProt Q1I453
  Location: Cytoplasm
  Function: Required for the first step of histidine biosynthesis. May allow the feedback regulation of ATP phosphoribosyltransferase activity by histidine.
  Evidence for the pathway: by sequence model
Step 2 of 9: Phosphoribosyl-ATP pyrophosphatase, gene hisE (PSEEN5077), UniProt Q1I3S6, EC 3.6.1.31
  1-(5-phospho-beta-D-ribosyl)-ATP + H2O = 1-(5-phospho-beta-D-ribosyl)-5'-AMP + diphosphate + H(+) [RHEA:22828]
  Location: Cytoplasm
  Evidence for the pathway: by sequence model
Step 3 of 9: Phosphoribosyl-AMP cyclohydrolase, gene hisI (PSEEN5076), UniProt Q1I3S7, EC 3.5.4.19
  1-(5-phospho-beta-D-ribosyl)-5'-AMP + H2O = 1-(5-phospho-beta-D-ribosyl)-5-[(5-phospho-beta-D-ribosylamino)methylideneamino]imidazole-4-carboxamide [RHEA:20049]
  Cofactors: Mg(2+), Zn(2+)
  Location: Cytoplasm
  Function: Catalyzes the hydrolysis of the adenine ring of phosphoribosyl-AMP.
  Evidence for the pathway: by sequence model
Step 4 of 9: 1-(5-phosphoribosyl)-5-[(5-phosphoribosylamino)methylideneamino] imidazole-4-carboxamide isomerase, gene hisA (PSEEN5192), UniProt Q1I3G7, EC 5.3.1.16
  1-(5-phospho-beta-D-ribosyl)-5-[(5-phospho-beta-D-ribosylamino)methylideneamino]imidazole-4-carboxamide = 5-[(5-phospho-1-deoxy-D-ribulos-1-ylimino)methylamino]-1-(5-phospho-beta-D-ribosyl)imidazole-4-carboxamide [RHEA:15469]
  Location: Cytoplasm
  Evidence for the pathway: by sequence model
Step 5 of 9: Imidazole glycerol phosphate synthase subunit HisF, gene hisF (PSEEN5191), UniProt Q1I3G8, EC 4.3.2.10
  5-[(5-phospho-1-deoxy-D-ribulos-1-ylimino)methylamino]-1-(5-phospho-beta-D-ribosyl)imidazole-4-carboxamide + L-glutamine = D-erythro-1-(imidazol-4-yl)glycerol 3-phosphate + 5-amino-1-(5-phospho-beta-D-ribosyl)imidazole-4-carboxamide + L-glutamate + H(+) [RHEA:24793]
  Location: Cytoplasm
  Evidence for the pathway: by sequence model
Step 6 of 9: Imidazoleglycerol-phosphate dehydratase, gene hisB (PSEEN5195), UniProt Q1I3G4, EC 4.2.1.19
  D-erythro-1-(imidazol-4-yl)glycerol 3-phosphate = 3-(imidazol-4-yl)-2-oxopropyl phosphate + H2O [RHEA:11040]
  Location: Cytoplasm
  Evidence for the pathway: by sequence model
Step 7 of 9: Histidinol-phosphate aminotransferase, gene hisC (PSEEN1108), UniProt Q1IE97, EC 2.6.1.9
  L-histidinol phosphate + 2-oxoglutarate = 3-(imidazol-4-yl)-2-oxopropyl phosphate + L-glutamate [RHEA:23744]
  Cofactors: pyridoxal 5'-phosphate
  Evidence for the pathway: by sequence model
